SLITRK5: pathway-derived functional interactions
Reactome functional interaction network. Organism: Homo sapiens.

- SLITRK5 is functionally linked, without direction, to [same complex, shared input] PTPRD.